Organism: Methanosarcina acetivorans (strain ATCC 35395 / DSM 2834 / JCM 12185 / C2A)

Member: L-aspartate semialdehyde sulfurtransferase, gene MA_1821, UniProt Q8TPT4, EC 2.8.1.16
  L-aspartate 4-semialdehyde + reduced 2[4Fe-4S]-[ferredoxin] + hydrogen sulfide + 3 H(+) = oxidized 2[4Fe-4S]-[ferredoxin] + L-homocysteine + H2O [RHEA:58412] PMID:25938369
  Evidence for the pathway: curator inference (PMID:25938369)
Member: L-aspartate semialdehyde sulfurtransferase iron-sulfur subunit, gene MA_1822, UniProt Q8TPT3
  Cofactors: [4Fe-4S] cluster
  Function: Required for O-acetylhomoserine sulfhydrylase (OAHS)-independent homocysteine (Hcy) biosynthesis (PubMed:25315403, PubMed:25938369). Together with MA_1821, catalyzes the condensation of sulfide with aspartate semialdehyde to generate homocysteine. May be involved in the reduction of the disulfide formed in MA_1821 (Probable).
  Evidence for the pathway: curator inference (PMID:25938369)

Pathway: Amino-acid biosynthesis in Methanosarcina acetivorans (strain ATCC 35395 / DSM 2834 / JCM 12185 / C2A).
